Reaction: CoA (MNXM727276) [side 1] = CoA (MNXM727276) [side 2]
Mass and charge balanced. Transport between compartments.

The same reaction in each source database:
- BiGG: Coenzyme A [cytosol] = Coenzyme A [extracellular]
- BiGG: Coenzyme A [Golgi] = Coenzyme A [cytosol]
- BiGG: Coenzyme A [chloroplast] = Coenzyme A [cytosol]
- BiGG: Coenzyme A [mitochondrion] = Coenzyme A [cytosol]
- BiGG: Coenzyme A [lysosome] = Coenzyme A [cytosol]
- BiGG: Coenzyme A [nucleus] = Coenzyme A [cytosol]
- BiGG: Coenzyme A [peroxisome] = Coenzyme A [cytosol]
- BiGG: Coenzyme A [endoplasmic reticulum] = Coenzyme A [cytosol]
- BiGG: Coenzyme A [s] = Coenzyme A [chloroplast]
- BiGG: Coenzyme A [model boundary] = Coenzyme A [extracellular]
- BiGG: Coenzyme A [model boundary] = Coenzyme A [cytosol]
- ModelSEED: CoA [outside] = CoA [inside]
- ModelSEED: CoA [inside] = CoA [outside]
- VMH: Coenzyme A [extracellular] => Coenzyme A [cytosol]
- VMH: Coenzyme A [extracellular] => Coenzyme A [periplasm]
- VMH: Coenzyme A [cytosol] => Coenzyme A [Golgi]
- VMH: Coenzyme A [cytosol] => Coenzyme A [lysosome]
- VMH: Coenzyme A [cytosol] => Coenzyme A [mitochondrion]
- VMH: Coenzyme A [cytosol] => Coenzyme A [nucleus]
- VMH: Coenzyme A [cytosol] => Coenzyme A [peroxisome]
- VMH: Coenzyme A [periplasm] => Coenzyme A [cytosol]
- VMH: Coenzyme A [cytosol] => Coenzyme A [endoplasmic reticulum]

Names: CoA transport in Golgi via diffusion; CoA transporter, chloroplast; CoA transporter mitochondrial irreversible; CoA transport in lysosome via diffusion; Coenzyme A transport nuclear; Coenzyme A transport, peroxisomal; COA transporter, endoplasmic reticulum; CoA transport (eyespot); EX coa LPAREN e RPAREN; Sink coa; CoA transporter; COAt; CoA transporter , irreversible; Coenzyme A transport; coenzyme A transport; coenzyme A transport (Mitochondrial); TRANS-RXNBWI-37.cm; coenzyme A transport, nuclear; COAtn; R_TCX19; TR_met428_c_r; TR_met428_c_p; TR_met428_c_v

Source identifiers: BiGG COAt, BiGG COAtg, BiGG COAth, BiGG COAtim, BiGG COAtl, BiGG COAtn, BiGG COAtp, BiGG COAtr, BiGG COAts, BiGG EX_coa_e, BiGG SK_coa_c, ModelSEED rxn10832, ModelSEED rxn13243, ModelSEED rxn13244, ModelSEED rxn31203, ModelSEED rxn32206, ModelSEED rxn32207, ModelSEED rxn32211, VMH COAt, VMH COAtex, VMH COAtg, VMH COAtl, VMH COAtm, VMH COAtn, VMH COAtp, VMH COAtpp, VMH COAtr
MetaNetX MNXR96815
